# TRAT1
Organism: Homo sapiens
Identifier: Q6PIZ9
Protein name: T-cell receptor-associated transmembrane adapter 1

Regulation collected from pathway and interaction resources:
FYN (Tyrosine-protein kinase Fyn) activates TRAT1 [HPRD, PhosphoPoint, SPIKE, Wang; PMID 9687533]
LCK (Tyrosine-protein kinase Lck) activates TRAT1 [HPRD, PhosphoPoint, SPIKE, Wang; PMID 9687533]
LYN (Tyrosine-protein kinase Lyn) acts on TRAT1 [HPRD, PhosphoPoint; PMID 9687533]
SRC (Proto-oncogene tyrosine-protein kinase Src) acts on TRAT1 [HPRD, Li2012, PhosphoPoint; PMID 9687533]
Signalling regulators without a cited paper, each activates TRAT1: AKT1, BMX [Wang]; ZAP70 [PhosphoNetworks, Wang]
FOXP3 (Forkhead box protein P3) regulates transcription of TRAT1 [HTRIdb; PMID 20554955]
Binding partners, no direction known: CD247 [HPRD, NetPath, SPIKE, Wang; PMID 11390434, 9687533, 12176041, 16189514]; CD3E [HPRD, NetPath, SPIKE, Wang; PMID 9687533]; PIK3R1 [HPRD, NetPath, Wang; PMID 10723796, 9687533]; PIK3R2 [NetPath, Wang; PMID 9687533]; TRAT1 [HPRD, NetPath; PMID 9687533]

Intercellular roles and location: cell surface, intracellular, plasma membrane, plasma membrane transmembrane, transmembrane, transmembrane predicted
NetPath pathways: T Cell Receptor (TCR)